Curated chemical-gene interactions, Comparative Toxicogenomics Database
Organism: Homo sapiens

The compound results in increased phosphorylation of protein:
- SLCO1B1 (PMID 34958783)

Interactions in context:
- the compound inhibits the reaction [SLCO1B1 protein binds to and results in increased uptake of 2',7'-dichlorofluorescein] (PMID 34958783)
- the compound inhibits the reaction [SLCO1B1 protein results in increased uptake of pitavastatin] (PMID 34958783)

Compound: wilforgine (MeSH C479287)
